Organism: Homo sapiens
Source: PhosphoSitePlus regulatory sites

Modified sites with a known effect (4):
- S56 phosphorylation: SKAQLSSsLQEGVMQ | function: protein stabilization; ubiquitination; methylation | process: carcinogenesis, induced; transcription, altered | note: inhibits ubiquitination of itself and induces methylation of histone | PMID 35389552
- S102 phosphorylation: DAKLRFEsQEMKGIG | function: molecular association, regulation; methylation; intracellular localization | protein binding: MDC1 (induced); AGO2 (induced) | PMID 21293379; 26822153
- S172 phosphorylation: ARRNRKRsIKYDSLL | function: protein stabilization | process: cell motility, inhibited | protein binding: CUL4B (disrupted) | note: prostate cancer metastasis | PMID 28319045
- K292 ubiquitylation: EGEGQFEkLCQESAK | domain PWWP | function: protein degradation; ubiquitination | process: cell differentiation, induced | note: BRCA1 increased polyubiquitination of WHSC1 during K562 cell cell differentiation | PMID 32826945

Protein: NSD2 (nuclear receptor binding SET domain protein 2)
Protein type: Amino Acid Metabolism - lysine degradation; EC 2.1.1.43; METHYLTRANSFERASE; Methyltransferase; Methyltransferase, protein lysine; Oncoprotein; Ubiquitin conjugating system
UniProt: O96028
